Pathway figure: Determinants of root system architecture for future‐ready, stress‐resilient crops
Paper: Determinants of root system architecture for future‐ready, stress‐resilient crops. Marco Lombardi, et al. Physiol Plant. 2021 Aug;172(4):2090-2097. PMC8360026, F1

Caption: Molecular mechanisms driving root system architecture (RSA). (A) RSA is the phenotypic result of the interaction of genetic and environment controls (G × E)—Abiotic stresses (e.g. flooding; extreme temperatures; salt stress, etc.), often exacerbated by climate change, affect lateral auxin distribution via multiple molecular mechanisms, highlighted by the magnifier glasses, and elucidated in the following panels. (B) Root branching (lateral root [LRs] promotion) is shaped by mechanism I—Hydropatterning affects root branching in the elongation zone of the primary root (PR). Environmental condition, i.e. water stress and optimal water conditions affect SUMO proteases (OTS1,2). On the dry side of the root (on the left of Panel B), water stress inhibits SUMO proteases, in turn allow the formation of the repressor complex (red circle) (IAA3‐SUMO‐ARF7), thereby blocking (red arrow) auxin‐responsive gene expression associated with LR initiation. On the right of Panel B (optimal water conditions), moisture inhibits (red arrow) the formation of the repressor complex (IAA3‐SUMO‐ARF7) affecting SUMO. Thus, ARF7 induced asymmetric expression of LBD16 in LRs. Light green arrow: activation; red arrow: inhibition; red cross: missing contact between ARF7 and SUMO. (C) Gravitropic set‐point angle (GSA) is shaped by mechanism II—Green arrows show the direction and intensity of auxin efflux via PIN4 (red points). The exocyst factor, EXO70A3, modulate the asymmetric auxin gradient between the lower and upper side of the root tip via PIN4 proteins. Gravity stimulus in columella cells sets the direction of the root bending according to the allelic variation of EXO70A3 determining the threshold of auxin flux. Thus, two models of extreme wild‐type phenotypes resulting in a deeper RSA profile (upper side) and in a shallower RSA profile (lower side) are proposed. Shallower RSA (in blue) is shared by haplogroup C and guarantees exploration of the soil more shallower layers and access to superficial water by herbaceous crops. However, some selected varieties, like haplogroup H, root deeply (in orange). (D) GSA of LRs is shaped by mechanisms III and IV—CEP‐CEPR1 and cytokinin (CK) signalling are proposed as molecular mechanism shaping LRs GSA during the III stage. CEP‐CEPR1 signalling inhibits both rootward auxin transport and shoot auxin levels, in turn affecting bending of GSA of the LRs and inducing a shallower root profile (blue arrow). Auxin flux that affects GSA of the LRs is balanced by CK that act as anti‐gravitropic signal at opposing organ flanks. CK oxidase 2 (CKX2) affects CK pathway, its natural allelic variation shapes different degree of LRs bending. CKX2 mutants and wild type reflect two opposite phenotypes respectively showing a shallower and deeper LRs profile. Light green arrow: activation; red arrow: inhibition; black arrow: a consequence of a previous activation or inhibition
